SPCS2: pathway-derived functional interactions
Reactome functional interaction network. Organism: Homo sapiens.

SPCS2 acts on [catalysis] DDOST, FAU, GCG, GHRL, GIP, RPL10, RPL10A, RPL11, RPL12, RPL13, RPL13A, RPL14, RPL15, RPL17, RPL18, RPL18A, RPL19, RPL21, RPL22, RPL23, RPL23A, RPL24, RPL26, RPL27, RPL27A, RPL28, RPL29, RPL3, RPL30, RPL31, RPL32, RPL34, RPL35, RPL35A, RPL36, RPL36A, RPL37, RPL37A, RPL38, RPL39, RPL4, RPL41, RPL5, RPL6, RPL7, RPL7A, RPL8, RPL9, RPLP0, RPLP1, RPLP2, RPN1, RPN2, RPS10, RPS11, RPS12, RPS13, RPS14, RPS15, RPS15A, RPS16, RPS17, RPS18, RPS19, RPS2, RPS20, RPS21, RPS23, RPS24, RPS25, RPS26, RPS27, RPS27A, RPS28, RPS29, RPS3, RPS3A, RPS4X, RPS4Y1, RPS5, RPS6, RPS7, RPS8, RPS9, RPSA, SEC61B, SEC61G, SSR1, SSR2, SSR3, SSR4, TRAM1, UBA52.
SPCS2 is functionally linked, without direction, to [same complex] SEC11A, SEC11C, SPCS1, SPCS3.